MNXR158423: Methylsterol Monooxygenase

Reaction: 4'-Methyl-Cholesta-8-Enol + O2 + NADPH = NADP(+) + 4alpha-hydroxymethyl-5alpha-cholest-8-en-3beta-ol + H2O
Not balanced or not checked.

The same reaction in each source database:
- BiGG HMR_1548 (Methylsterol Monooxygenase): H2O H2O + Nicotinamide adenine dinucleotide phosphate + 4Alpha-Hydroxymethyl-5Alpha-Cholesta-8-En-3Beta-Ol = H+ + Nicotinamide adenine dinucleotide phosphate - reduced + O2 O2 + 4'-Methyl-Cholesta-8-Enol
